Organism: Bacillus subtilis 168
Source: DBTBS 4.1

Genes
Genes Synonyms Direction Genome position Function COG ID
liaI
- 3398550..3398930

 
liaH
- 3397846..3398523 COG1842KT

Operon evidence: ND
Reference: Jordan S, et al. (2006)

Promoters

No Data

Terminator

Terminator sequence Absolute position Position from stop codon Free energy [kcal/mol] Downstream of
GCGGCAAATGAATAAGCGGAACGGGGAAGGATTTGCGGTCAAGTCCTTCCCTTCCGCACGTATCAATTCGCAAGCTTTTCCTTTATAATA
>>>>>>>>>>>>>>>>>>>>>>>>>>>>>>>>>>>    <<<<<<<<<<<<<<<<<<<<<<<<<<<<<<<<<<<<
3397786..3397860
-14..60
-39.7
liaH

Regulated operon: liaIH
